Receptor: AT5G48940
Organism: Arabidopsis thaliana

Ligands in cell-cell communication lists:
1. AT3G60650: listed by PlantPhoneDB; from literature
2. RGF1: listed by PlantPhoneDB; from literature
3. RGF2: listed by PlantPhoneDB; from literature
4. RGF3: listed by PlantPhoneDB; from literature
5. RGF4: listed by PlantPhoneDB; from literature
6. RGF5: listed by PlantPhoneDB; from literature